gypenoside XVII (cpd23236) in ModelSEED biochemistry

formula C48H82O18, charge 0, mass 946.0; SMILES CC(C)=CCCC(C)(O[C@@H]1O[C@H](CO[C@@H]2O[C@H](CO)[C@@H](O)[C@H](O)[C@H]2O)[C@@H](O)[C@H](O)[C@H]1O)[C@H]1CC[C@]2(C)[C@@H]1[C@H](O)C[C@@H]1[C@@]3(C)CC[C@H](O[C@@H]4O[C@H](CO)[C@@H](O)[C@H](O)[C@H]4O)C(C)(C)[C@@H]3CC[C@]12C; InChIKey ZRBFCAALKKNCJG-SJYBZOGZSA-N

MetaCyc CPD-12099

Formed in:
- H2O + ginsenoside Rb1 <=> beta-D-Glucose + gypenoside XVII (rxn21422)
- H2O + ginsenoside Rb1 => D-Glucose + gypenoside XVII (rxn45030)
Consumed in:
- H2O + gypenoside XVII <=> beta-D-Glucose + ginsenoside F2 (rxn21425, EC 2.3.1.-)
- H2O + gypenoside XVII <=> D-Glucose + ginsenoside F2 (rxn45320)
- H2O + gypenoside XVII => D-Glucose + gypenoside LXXV (rxn47956)